MNXR159379: 2-lysophosphatidylethanolamine O-acyl transferase (16:1(9Z)/18:1(9Z))

Reaction: Phosphatidylethanolamine(16:1(9Z)/18:1(9Z)) (MNXM1093858) + CoA (MNXM727276) = (9Z)-octadecenoyl-CoA (MNXM1364155) + a 1-acyl-sn-glycero-3-phosphoethanolamine (n-C16:1) (MNXM6601)
Not balanced or not checked.

The same reaction in each source database:
- BiGG LPEAT_HDE_OLE_sn2_c (2-lysophosphatidylethanolamine O-acyl transferase (16:1(9Z)/18:1(9Z))): Coenzyme A + Phosphatidylethanolamine(16:1(9Z)/18:1(9Z)) = Octadecenoyl-CoA (n-C18:1CoA) + 1-Acyl-sn-glycero-3-phosphoethanolamine (n-C16:1)
